Regulator: CYP2D6
Type: protein
Organism: Homo sapiens
Identifier: P10635
Protein name: Cytochrome P450 2D6

Targets:
CYP2D6 up-regulates the quantity of dopamine (small molecule) by chemical modification. NBK536726
CYP2D6 down-regulates the quantity of tyramine (small molecule) by chemical modification. NBK536726